An enzyme

Reaction
* tRNA uridine32 = tRNA pseudouridine32

Substrates
* tRNA uridine32

Products
* tRNA pseudouridine32

Name of this enzyme: tRNA pseudouridine32 synthase
EC 5.4.99.28
Class: Isomerases > Intramolecular transferases > Transferring other groups
Systematic name: tRNA-uridine32 uracil mutase
Also called: RluA (ambiguous); pseudouridine synthase RluA (ambiguous); Pus9p; Rib2/Pus8p

Comment
* The dual-specificity enzyme from Escherichia coli also catalyses the formation of pseudouridine746 in 23S rRNA [5]. cf. EC 5.4.99.29 (23S rRNA pseudouridine746 synthase).

Orthologs
* tRNA pseudouridine32 synthase / 23S rRNA pseudouridine746 synthase (rluA, K06177): E. coli rluA
* tRNA pseudouridine32 synthase / 2,5-diamino-6-(5-phospho-D-ribitylamino)-pyrimidin-4(3H)-one deaminase (RIB2, PUS8, K14655): budding yeast RIB2
* tRNA pseudouridine32 synthase (PUS9, K15454): budding yeast PUS9

History
* EC 5.4.99.28 created 2011, modified 2011

References
* Hoang C et al. Crystal structure of pseudouridine synthase RluA: indirect sequence readout through protein-induced RNA structure. Mol Cell 24:535-45 (2006) PMID:17188032
* Spedaliere CJ et al. Functional importance of motif I of pseudouridine synthases: mutagenesis of aligned lysine and proline residues. Biochemistry 39:9459-65 (2000) PMID:10924141
* Raychaudhuri S et al. Functional effect of deletion and mutation of the Escherichia coli ribosomal RNA and tRNA pseudouridine synthase RluA. J Biol Chem 274:18880-6 (1999) PMID:10383384
* Ramamurthy V et al. Role of cysteine residues in pseudouridine synthases of different families. Biochemistry 38:13106-11 (1999) PMID:10529181
* Wrzesinski J et al. A dual-specificity pseudouridine synthase: an Escherichia coli synthase purified  and cloned on the basis of its specificity for psi 746 in 23S RNA is also specific for psi 32 in tRNA(phe). RNA 1:437-48 (1995) PMID:7493321
* Behm-Ansmant I et al. Pseudouridylation at position 32 of mitochondrial and cytoplasmic tRNAs requires two distinct enzymes in Saccharomyces cerevisiae. J Biol Chem 279:52998-3006 (2004) PMID:15466869
